Organism: Rhodopseudomonas palustris (strain TIE-1)

Sub-pathway: (S)-dihydroorotate from bicarbonate
Step 2 of 3: Aspartate carbamoyltransferase catalytic subunit, gene pyrB (Rpal_3527), UniProt B3Q9X4, EC 2.1.3.2
  carbamoyl phosphate + L-aspartate = N-carbamoyl-L-aspartate + phosphate + H(+) [RHEA:20013]
  Evidence for the pathway: by sequence model

Sub-pathway: orotate from (S)-dihydroorotate (quinone route)
Step 1 of 1: Dihydroorotate dehydrogenase (quinone), gene pyrD (Rpal_0865), UniProt B3QEE3, EC 1.3.5.2
  (S)-dihydroorotate + a quinone = orotate + a quinol [RHEA:30187]
  Cofactors: FMN
  Location: Cell membrane; Peripheral membrane protein
  Function: Catalyzes the conversion of dihydroorotate to orotate with quinone as electron acceptor.
  Evidence for the pathway: by sequence model

Sub-pathway: UMP from orotate
Step 1 of 2: Orotate phosphoribosyltransferase, gene pyrE (Rpal_5205), UniProt B3QC92, EC 2.4.2.10
  orotidine 5'-phosphate + diphosphate = orotate + 5-phospho-alpha-D-ribose 1-diphosphate [RHEA:10380]
  Cofactors: Mg(2+)
  Evidence for the pathway: by sequence model
Step 2 of 2: Orotidine 5'-phosphate decarboxylase, gene pyrF (Rpal_0340), UniProt B3Q976, EC 4.1.1.23
  orotidine 5'-phosphate + H(+) = UMP + CO2 [RHEA:11596]
  Function: Catalyzes the decarboxylation of orotidine 5'-monophosphate (OMP) to uridine 5'-monophosphate (UMP).
  Evidence for the pathway: by sequence model

Pathway: UMP biosynthesis via de novo pathway (pyrimidine metabolism) in Rhodopseudomonas palustris (strain TIE-1).
